# XRN2 (5'-3' exoribonuclease 2)

Organism: Homo sapiens
Source: CollecTRI2
Regulator class: candidate transcription cofactor
Content: signed links from curated resources and from text mining of abstracts (ExTRI2); counts in brackets are statements of an increase or a decrease

Activated targets (6):
- TERF1 (telomeric repeat binding factor 1): ExTRI2; PMID 37146074
- OGT (O-linked N-acetylglucosamine (GlcNAc) transferase): ExTRI2; PMID 35356257
- HSPA4 (heat shock protein family A (Hsp70) member 4): ExTRI2; PMID 30721563
- VIM (vimentin): ExTRI2; PMID 33626405
- GPX7 (glutathione peroxidase 7): ExTRI2; PMID 21908404
- CPSF3 (cleavage and polyadenylation specific factor 3): ExTRI2; PMID 29432121

Repressed targets (10):
- CXCL8 (C-X-C motif chemokine ligand 8): ExTRI2; PMID 26340924
- MALAT1 (metastasis associated lung adenocarcinoma transcript 1): ExTRI2; PMID 26843429
- TTC4 (tetratricopeptide repeat domain 4): ExTRI2; PMID 31408583
- HBB (hemoglobin subunit beta): ExTRI2; PMID 22522706
- ATP6V1A (ATPase H+ transporting V1 subunit A): ExTRI2; PMID 36322753
- MROH7 (maestro heat like repeat family member 7): ExTRI2; PMID 31408583
- THOC5 (THO complex subunit 5): ExTRI2; PMID 30721563
- CDH1 (cadherin 1): ExTRI2; PMID 33626405
- HSPA1A (heat shock protein family A (Hsp70) member 1A): ExTRI2; PMID 30721563
- PARP1 (poly(ADP-ribose) polymerase 1): ExTRI2; PMID 32859985

Targets with no sign in the literature, given a negative sign by the database's default rules (2):
- EGR1 (early growth response 1): ExTRI2; PMID 23857582
- MIR10A (microRNA 10a): ExTRI2; PMID 28319071
